Reaction: D-xylonate hydro-lyase
KEGG reaction R02429

[Equation]
D-Xylonate <=> 2-Dehydro-3-deoxy-D-xylonate + H2O

[Compounds]
* H2O (C00001, H2O)
* D-Xylonate (C00502, C5H10O6)
* 2-Dehydro-3-deoxy-D-xylonate (C03826, C5H8O5)

[Substrate-product pairs]
* D-Xylonate / 2-Dehydro-3-deoxy-D-xylonate (RC00543)

[Pathways]
* Pentose and glucuronate interconversions (map00040)
* Metabolic pathways (map01100)

[Enzymes]
* xylonate dehydratase (EC 4.2.1.82)

[Orthologs]
* D-xylonate dehydratase (xad, K14275)
* xylonate dehydratase (xylD, K22186)
* xylonate dehydratase (yjhG, yagF, K22396): E. coli yagF, yjhG

[Cross-references]
* RHEA: 19160
